Compound: Echitovenine
KEGG compound C11784

Properties
- Formula: C23H28N2O4
- Exact mass: 396.2049
- Mol weight: 396.48

Reactions
- Minovincinine + Acetyl-CoA <=> Echitovenine + CoA (R05870)

Pathways
- Indole alkaloid biosynthesis (map00901)
- Biosynthesis of secondary metabolites (map01110)

Classification
- Phytochemical compounds > Alkaloids > Alkaloids derived from tryptophan and anthranilic acid > Indole alkaloids

Cross-references
- PubChem: 13948
- ChEBI: 4752
- J-GLOBAL: J143.635J
